Reaction: 0.73868 diphosphate (MNXM11) [side 1] + 46.7502 ADP (MNXM40333) [side 1] + 46.746677 phosphate (MNXM9) [side 1] = BIOMASS [side 1] + 0.011635 Phospho 6 heptosyl 1 3 ethanolaminephosphate 2 phospho 4 heptosyl 1 5 kdo2 lipidA (MNXM1093972) [side 1] + 4.4e-05 NADH (MNXM10) [side 1] + 0.143215 UTP (MNXM1101474) [side 1] + 0.000223 (6R)-5,10-methylene-5,6,7,8-tetrahydrofolate (MNXM1102150) [side 1] + 0.000223 (6R)-10-formyltetrahydrofolate (MNXM1102376) [side 1] + 0.210704 GTP (MNXM1103553) [side 1] + 0.159783 CTP (MNXM1103718) [side 1] + 0.000223 (6S)-5,6,7,8-tetrahydrofolate (MNXM1103936) [side 1] + 0.000279 acetyl-CoA (MNXM1104266) [side 1] + 0.000223 biotinyl-5'-AMP (MNXM1104306) [side 1] + 9.8e-05 succinyl-CoA (MNXM1104774) [side 1] + 0.000223 siroheme (MNXM1104857) [side 1] + 0.598267 L-alanine (MNXM1105732) [side 1] + 3.1e-05 malonyl-CoA (MNXM1106093) [side 1] + 0.628769 L-leucine (MNXM1106761) [side 1] + 0.000223 [2Fe-2S](2+) (MNXM1107419) [side 1] + 0.000223 Fe(II)-heme o (MNXM1107744) [side 1] + 0.126289 L-histidine (MNXM1107769) [side 1] + 0.158931 L-asparagine (MNXM1107821) [side 1] + 0.26328 L-proline (MNXM114) [side 1] + 0.03327 putrescine (MNXM118) [side 1] + 0.004226 Ca(2+) (MNXM128) [side 1] + 0.000223 S-adenosyl-L-methionine (MNXM1363767) [side 1] + 0.000223 (6S)-5-methyl-5,6,7,8-tetrahydrofolate (MNXM1363963) [side 1] + 0.000223 FAD (MNXM1364149) [side 1] + 0.180336 L-lysine (MNXM1364268) [side 1] + 0.284685 L-aspartate (MNXM1364497) [side 1] + 5.5e-05 undecaprenyl diphosphate (MNXM1364680) [side 1] + 0.00634 Fe(2+) (MNXM1370983) [side 1] + 0.00634 Fe(3+) (MNXM1370984) [side 1] + 0.256324 L-threonine (MNXM142) [side 1] + 3e-06 Lipoate (protein bound) (MNXM147499) [side 1] + 0.000223 pyridoxal 5'-phosphate (MNXM161) [side 1] + 0.000223 ubiquinol-8 (MNXM191) [side 1] + 0.389034 L-valine (MNXM199) [side 1] + 0.019426 Phosphatidylethanolamine (dioctadec-11-enoyl, n-C18:1) (MNXM2150) [side 1] + 0.000223 heme b (MNXM249) [side 1] + 0.000223 riboflavin (MNXM270) [side 1] + 0.003522 Na(+) (MNXM27) [side 1] + 0.010804 dATP (MNXM286) [side 1] + 0.431309 glycine (MNXM29) [side 1] + 0.00858 1,2-dihexadecanoyl-sn-glycero-3-phosphoethanolamine (MNXM32178) [side 1] + 0.000223 chorismate (MNXM337) [side 1] + 0.017423 dGTP (MNXM344) [side 1] + 0.01721 dCTP (MNXM360) [side 1] + 0.251507 L-glutamine (MNXM37) [side 1] + 0.010854 dTTP (MNXM394) [side 1] + 46.918883 ATP (MNXM3) [side 1] + 0.003522 sulfate (MNXM58) [side 1] + 0.000111 NADP(+) (MNXM5) [side 1] + 0.007044 Mg(2+) (MNXM653) [side 1] + 0.002817 molybdate (MNXM726092) [side 1] + 0.000167 CoA (MNXM727276) [side 1] + 0.244551 L-isoleucine (MNXM728337) [side 1] + 0.002817 Zn(2+) (MNXM729215) [side 1] + 0.010567 NH4(+) (MNXM729302) [side 1] + 0.002817 Cu(2+) (MNXM731166) [side 1] + 0.010738 Phosphatidylglycerol (dioctadec-11-enoyl, n-C18:1) (MNXM731815) [side 1] + 0.002817 Ni(2+) (MNXM731950) [side 1] + 0.000223 [4Fe-4S](2+) cluster (MNXM732007) [side 1] + 0.002855 1,2-distearoylphosphatidylethanolamine (MNXM733922) [side 1] + 0.004743 dipalmitoyl phosphatidylglycerol (MNXM734041) [side 1] + 0.004226 chloride (MNXM735978) [side 1] + 0.001578 distearoyl phosphatidylglycerol (MNXM737492) [side 1] + 0.301274 L-serine (MNXM737787) [side 1] + 0.055652 L-cysteine (MNXM738068) [side 1] + 0.000335 NADPH (MNXM738702) [side 1] + 0.122008 L-methionine (MNXM738804) [side 1] + 0.354251 L-arginine (MNXM739527) [side 1] + 0.042623 Phosphatidylethanolamine (dihexadec-9enoyl, n-C16:1) (MNXM739592) [side 1] + 0.023561 Phosphatidylglycerol (dihexadec-9-enoyl, n-C16:1) (MNXM739991) [side 1] + 0.301809 L-glutamate (MNXM741173) [side 1] + 0.077592 L-tryptophan (MNXM741553) [side 1] + 0.191038 L-phenylalanine (MNXM741664) [side 1] + 0.135921 L-tyrosine (MNXM76) [side 1] + 0.012699 two disacharide linked murein units, pentapeptide crosslinked tetrapeptide (A2pm->D-ala) (middle of chain) (MNXM88338) [side 2] + 0.001786 NAD(+) (MNXM8) [side 1] + 0.002817 Co(2+) (MNXM90960) [side 1] + 0.158509 K(+) (MNXM95) [side 1] + 41.397362 H2O (WATER) [side 1]
Not balanced or not checked. Transport between compartments.

The same reaction in each source database:
- BiGG: 46.7502 ADP C10H12N5O10P2 [cytosol] + 46.7502 H+ [cytosol] + 46.746677 Phosphate [cytosol] + 0.73868 Diphosphate [cytosol] = BIOMASS [cytosol] + 0.000223 10-Formyltetrahydrofolate [cytosol] + 0.000223 [2Fe-2S] iron-sulfur cluster [cytosol] + 0.000223 [4Fe-4S] iron-sulfur cluster [cytosol] + 0.000223 5-Methyltetrahydrofolate [cytosol] + 0.000279 Acetyl-CoA [cytosol] + 0.598267 L-Alanine [cytosol] + 0.000223 S-Adenosyl-L-methionine [cytosol] + 0.354251 L-Arginine [cytosol] + 0.158931 L-Asparagine [cytosol] + 0.284685 L-Aspartate [cytosol] + 46.918883 ATP C10H12N5O13P3 [cytosol] + 0.004226 Calcium [cytosol] + 0.000223 Chorismate [cytosol] + 0.004226 Chloride [cytosol] + 0.000167 Coenzyme A [cytosol] + 0.002817 Co2+ [cytosol] + 0.159783 CTP C9H12N3O14P3 [cytosol] + 0.002817 Copper [cytosol] + 0.055652 L-Cysteine [cytosol] + 0.010804 DATP C10H12N5O12P3 [cytosol] + 0.01721 DCTP C9H12N3O13P3 [cytosol] + 0.017423 DGTP C10H12N5O13P3 [cytosol] + 0.010854 DTTP C10H13N2O14P3 [cytosol] + 0.000223 Flavin adenine dinucleotide oxidized [cytosol] + 0.00634 Fe2+ mitochondria [cytosol] + 0.00634 Iron (Fe3+) [cytosol] + 0.251507 L-Glutamine [cytosol] + 0.301809 L-Glutamate [cytosol] + 0.431309 Glycine [cytosol] + 0.210704 GTP C10H12N5O14P3 [cytosol] + 41.397362 H2O H2O [cytosol] + 0.000223 Heme O C49H56FeN4O5 [cytosol] + 0.126289 L-Histidine [cytosol] + 0.244551 L-Isoleucine [cytosol] + 0.158509 Potassium [cytosol] + 0.628769 L-Leucine [cytosol] + 3e-06 Lipoate (protein bound) [cytosol] + 0.180336 L-Lysine [cytosol] + 3.1e-05 Malonyl CoA C24H33N7O19P3S [cytosol] + 0.122008 L-Methionine [cytosol] + 0.007044 Magnesium [cytosol] + 0.000223 5,10-Methylenetetrahydrofolate [cytosol] + 0.002817 Molybdate [cytosol] + 0.003522 Sodium [cytosol] + 0.001786 Nicotinamide adenine dinucleotide [cytosol] + 4.4e-05 Nicotinamide adenine dinucleotide - reduced [cytosol] + 0.000111 Nicotinamide adenine dinucleotide phosphate [cytosol] + 0.000335 Nicotinamide adenine dinucleotide phosphate - reduced [cytosol] + 0.010567 Ammonium [cytosol] + 0.002817 Nickel [cytosol] + 0.00858 Phosphatidylethanolamine (dihexadecanoyl, n-C16:0) [cytosol] + 0.042623 Phosphatidylethanolamine (dihexadec-9enoyl, n-C16:1) [cytosol] + 0.002855 Phosphatidylethanolamine (dioctadecanoyl, n-C18:0) [cytosol] + 0.019426 Phosphatidylethanolamine (dioctadec-11-enoyl, n-C18:1) [cytosol] + 0.004743 Phosphatidylglycerol (dihexadecanoyl, n-C16:0) [cytosol] + 0.023561 Phosphatidylglycerol (dihexadec-9-enoyl, n-C16:1) [cytosol] + 0.001578 Phosphatidylglycerol (dioctadecanoyl, n-C18:0) [cytosol] + 0.010738 Phosphatidylglycerol (dioctadec-11-enoyl, n-C18:1) [cytosol] + 0.191038 L-Phenylalanine [cytosol] + 0.000223 Protoheme C34H30FeN4O4 [cytosol] + 0.26328 L-Proline [cytosol] + 0.03327 Putrescine [cytosol] + 0.000223 Pyridoxal 5'-phosphate [cytosol] + 0.000223 Ubiquinol-8 [cytosol] + 0.000223 Riboflavin C17H20N4O6 [cytosol] + 0.301274 L-Serine [cytosol] + 0.000223 Siroheme C42H36FeN4O16 [cytosol] + 0.003522 Sulfate [cytosol] + 9.8e-05 Succinyl-CoA [cytosol] + 0.000223 5,6,7,8-Tetrahydrofolate [cytosol] + 0.256324 L-Threonine [cytosol] + 0.077592 L-Tryptophan [cytosol] + 0.135921 L-Tyrosine [cytosol] + 5.5e-05 Undecaprenyl diphosphate [cytosol] + 0.143215 UTP C9H11N2O15P3 [cytosol] + 0.389034 L-Valine [cytosol] + 0.002817 Zinc [cytosol] + 0.012699 Two disacharide linked murein units, pentapeptide crosslinked tetrapeptide (A2pm->D-ala) (middle of chain) [periplasm] + 0.000223 Biotinyl 5  AMP C20H27N7O9PS [cytosol] + 0.011635 Phospho    6  heptosyl  1 3  ethanolaminephosphate    2  phospho   4  heptosyl  1 5  kdo2 lipidA [cytosol]

Names: Biomass P putida KT2440 aa DNA RNA ATP murein FA ions

Source identifiers: BiGG BIOMASS_KT2440_Core2
MetaNetX MNXR154876
